MYH14 (myosin, heavy chain 14, non-muscle)
Signalling relations curated in SPIKE. Organism: Homo sapiens.

- Member of: MHC (nonmuscle) (family)
- Interacts with: CHUK (Y2H) [PMID 14743216, 17145710]; GFI1B (IP) [PMID 16713569]; TRPM7 [PMID 18675813]; TRPM6 [PMID 18675813]